Organism: Sinorhizobium fredii (strain USDA 257)

Sub-pathway: sulfite from sulfate
Member: Adenosine 5'-phosphosulfate reductase, gene cysH, UniProt I3X057, EC 1.8.4.10
  [thioredoxin]-disulfide + sulfite + AMP + 2 H(+) = adenosine 5'-phosphosulfate + [thioredoxin]-dithiol [RHEA:21976] PMID:10464198
  Cofactors: [4Fe-4S] cluster
  Location: Cytoplasm
  Function: Catalyzes the formation of sulfite from adenosine 5'-phosphosulfate (APS) using thioredoxin as an electron donor.
  Evidence for the pathway: by sequence model

Pathway: hydrogen sulfide biosynthesis (sulfur metabolism) in Sinorhizobium fredii (strain USDA 257).
